Naltrexone Drug Metabolism Action Pathway (PW144816)

Organism: Homo sapiens
Category: Drug Action

Compounds and other labels in the diagram:
Naltrexone